Organism: Streptococcus thermophilus (strain CNRZ 1066)

Member: Acyl carrier protein, gene acpP (str0384), UniProt Q5M183
  Location: Cytoplasm
  Function: Carrier of the growing fatty acid chain in fatty acid biosynthesis.
  Evidence for the pathway: by sequence model
Member: Beta-ketoacyl-[acyl-carrier-protein] synthase III, gene fabH (str0382), UniProt Q5M184, EC 2.3.1.180
  malonyl-[ACP] + acetyl-CoA + H(+) = 3-oxobutanoyl-[ACP] + CO2 + CoA [RHEA:12080]
  Location: Cytoplasm
  Evidence for the pathway: by sequence model

Pathway: fatty acid biosynthesis (lipid metabolism) in Streptococcus thermophilus (strain CNRZ 1066).
